Curated chemical-gene interactions, Comparative Toxicogenomics Database
Organism: Homo sapiens

The compound results in increased expression of mRNA:
- FOS (PMID 31967339)

Interactions in context:
- the compound binds to and results in increased activity of ESR1 protein (PMID 20707409)

Compound: 1,4-diaminoanthraquinone (MeSH C039689)
